Bacteriochlorophyll biosynthesis (light-independent) in Roseobacter denitrificans (strain ATCC 33942 / OCh 114) (Erythrobacter sp. (strain OCh 114)) (Roseobacter denitrificans)

Class: Porphyrin-containing compound metabolism

Member: Light-independent protochlorophyllide reductase subunit B, gene bchB (RD1_0138), UniProt Q16DS0, EC 1.3.7.7
  chlorophyllide a + oxidized 2[4Fe-4S]-[ferredoxin] + 2 ADP + 2 phosphate = protochlorophyllide a + reduced 2[4Fe-4S]-[ferredoxin] + 2 ATP + 2 H2O [RHEA:28202]
  Cofactors: [4Fe-4S] cluster
  Evidence for the pathway: by sequence model
Member: Light-independent protochlorophyllide reductase iron-sulfur ATP-binding protein, gene bchL (RD1_0136), UniProt Q16DS2, EC 1.3.7.7
  chlorophyllide a + oxidized 2[4Fe-4S]-[ferredoxin] + 2 ADP + 2 phosphate = protochlorophyllide a + reduced 2[4Fe-4S]-[ferredoxin] + 2 ATP + 2 H2O [RHEA:28202]
  Cofactors: [4Fe-4S] cluster
  Evidence for the pathway: by sequence model
Member: Light-independent protochlorophyllide reductase subunit N, gene bchN (RD1_0139), UniProt Q16DR9, EC 1.3.7.7
  chlorophyllide a + oxidized 2[4Fe-4S]-[ferredoxin] + 2 ADP + 2 phosphate = protochlorophyllide a + reduced 2[4Fe-4S]-[ferredoxin] + 2 ATP + 2 H2O [RHEA:28202]
  Cofactors: [4Fe-4S] cluster
  Function: Component of the dark-operative protochlorophyllide reductase (DPOR) that uses Mg-ATP and reduced ferredoxin to reduce ring D of protochlorophyllide (Pchlide) to form chlorophyllide a (Chlide). This reaction is light-independent. The NB-protein (BchN-BchB) is the catalytic component of the complex.
  Evidence for the pathway: by sequence model
